Relations of Homo sapiens ZNF300 in Comparative Toxicogenomics Database, through Pathway Commons

ZNF300 is affected by 17beta-estradiol [PMID 20660070]; 2,2',4,4'-Tetrabromodiphenyl ether [PMID 32653021]; N(alpha)-methyl-L-tryptophan [PMID 31054353]; aflatoxin B1 [PMID 27153756]; aristolochic acid A [PMID 33212167]; arsenite(3-) [PMID 23974009]; benzo[a]pyrene [PMID 27901495]; bisphenol A [PMID 31601247]; cadmium dichloride [PMID 26472689]; copper(II) sulfate [PMID 19549813]; cyclosporin A [PMID 25562108]; fulvestrant [PMID 31601247]; methylparaben [PMID 31745603]; perfluorooctane-1-sulfonic acid [PMID 27153767]; potassium chromate [PMID 22714537]; progesterone [PMID 20660070]; sodium arsenite [PMID 34032870]; sunitinib [PMID 31533062]; temozolomide [PMID 31758290]; urethane [PMID 28818685]; valproic acid [PMID 19101580, 28001369].